A drug

[Properties]
* Formula: C6556H10114N1730O2100S44
* Exact mass: 148086.5522
* Mol weight: 148177.72
* Type: Peptide Monoclonal antibody
* Sequence: (Heavy chain) EVQLVESGGG LVQPGGSLRL SCAASGFTFS SHDMHWVRQA TGKGLEWVSG IGTAGDTYYP DSVKGRFTIS RENAKNSLYL QMNSLRAGDT AVYYCARDRY SPTGHYYGMD VWGQGTTVTV SSASTKGPSV FPLAPSSKST SGGTAALGCL VKDYFPEPVT VSWNSGALTS GVHTFPAVLQ SSGLYSLSSV VTVPSSSLGT QTYICNVNHK PSNTKVDKRV EPKSCDKTHT CPPCPAPELL GGPSVFLFPP KPKDTLYITR EPEVTCVVVD VSHEDPEVKF NWYVDGVEVH NAKTKPREEQ YNSTYRVVSV LTVLHQDWLN GKEYKCKVSN KALPAPIEKT ISKAKGQPRE PQVYTLPPSR EEMTKNQVSL TCLVKGFYPS DIAVEWESNG QPENNYKTTP PVLDSDGSFF LYSKLTVDKS RWQQGNVFSC SVMHEALHNH YTQKSLSLSP GK (Light chain) DIQMTQSPST LSASVGDRVT ITCRASQSIS SWLAWYQQKP GKAPKLLIYK ASSLESGVPS RFSGSGSGTE FTLTISSLQP DDFATYYCKQ YADYWTFGQG TKVEIKRTVA APSVFIFPPS DEQLKSGTAS VVCLLNNFYP REAKVQWKVD NALQSGNSQE SVTEQDSKDS TYSLSSTLTL SKADYEKHKV YACEVTHQGL SSPVTKSFNR GEC

[Efficacy]
* Antibacterial

The drug described above: Suvratoxumab (USAN/INN)
KEGG drug D11124

[Comment]
* Prevention of nosocomial pneumonia caused by Staphylococcus aureus

[Cross-references]
* CAS: 1629620-18-3
* PubChem: 376219048
